GDP-L-fucose biosynthesis II (from L-fucose)

Organism: Arabidopsis thaliana
Source: AraCyc PMN 17

Steps:
1. L-fucopyranose + ATP => β-L-fucose 1-phosphate + ADP + H+ (EC 2.7.1.52; FUCOKINASE-RXN)
   enzyme: L-fucokinase, encoded by AT1G01220; evidence: PMID 18199744. Note: L-fucose is an important constituent of cell wall polysaccharides and glycoproteins. It is incorporated into these compounds from the activated intermediate GDP-β-L-fucose [PMID 18199744]. FKGP is a a bifunctional enzyme that has both L-fucokinase and GDP-L-fucose pyrophosphorylase activities. For the latter, it can catalyze the reactions in both directions leading to the production of β-L-fucose 1-phosphate or GDP-β-L-fucose [PMID 18199744]. FKGP catalyzes both steps of the L-fucose salvage pathway for the generation of activated GDP-β-L-fucose. This pathway seems to be of minor importance for cell wall polysaccharide biosynthesis compared to the de novo GDP-L-fucose biosynthesis pathway in Arabidopsis [PMID 18199744]. Mutations of glycine 133 and glycine 830 individually reduce the GDP-L-fucose pyrophosphorylase and L-fucose kinase activities respectively, indicating that the protein has two distinct activities [PMID 18199744]. The L-fucokinase activity appears to be relatively specific because a number of other sugars cannot substitute for L-fucose as substrates nor can other nucleotide triphosphates (NTPs) substitute for ATP in vitro [PMID 18199744]. Similarly, GTP serves as the only nucleotide donor and β-L-fucose 1-phosphate serves as the only sugar-1-phosphate donor for the GDP-L-fucose pyrophosphorylase even though a range of substitutes were tested in vitro [PMID 18199744]. Experiments using ATP, GTP, and L-fucose demonstrated that the β-L-fucose 1-phosphate generated by the enzyme is immediately used for the formation of GDP-β-L-fucose in vitro [PMID 18199744].
2. H+ + β-L-fucose 1-phosphate + GTP => GDP-β-L-fucose + pyrophosphate (EC 2.7.7.30; 2.7.7.30-RXN)
   enzyme: GDP-L-fucose pyrophosphorylase, encoded by AT1G01220; evidence: PMID 18199744. Note: L-fucose is an important constituent of cell wall polysaccharides and glycoproteins. It is incorporated into these compounds from the activated intermediate GDP-β-L-fucose [PMID 18199744]. FKGP is a a bifunctional enzyme that has both L-fucokinase and GDP-L-fucose pyrophosphorylase activities. For the latter, it can catalyze the reactions in both directions leading to the production of β-L-fucose 1-phosphate or GDP-β-L-fucose [PMID 18199744]. FKGP catalyzes both steps of the L-fucose salvage pathway for the generation of activated GDP-β-L-fucose. This pathway seems to be of minor importance for cell wall polysaccharide biosynthesis compared to the de novo GDP-L-fucose biosynthesis pathway in Arabidopsis [PMID 18199744]. Mutations of glycine 133 and glycine 830 individually reduce the GDP-L-fucose pyrophosphorylase and L-fucose kinase activities respectively, indicating that the protein has two distinct activities [PMID 18199744]. The L-fucokinase activity appears to be relatively specific because a number of other sugars cannot substitute for L-fucose as substrates nor can other nucleotide triphosphates (NTPs) substitute for ATP in vitro [PMID 18199744]. Similarly, GTP serves as the only nucleotide donor and β-L-fucose 1-phosphate serves as the only sugar-1-phosphate donor for the GDP-L-fucose pyrophosphorylase even though a range of substitutes were tested in vitro [PMID 18199744]. Experiments using ATP, GTP, and L-fucose demonstrated that the β-L-fucose 1-phosphate generated by the enzyme is immediately used for the formation of GDP-β-L-fucose in vitro [PMID 18199744].

Genes (1): FKGP

Identifier: PWY-6
Pathway class: GDP-sugar Biosynthesis
References: PMID 5704313

Summary:
Supporting evidence for this pathway in Arabidopsis thaliana col: This pathway is on the list of Accept-If-Predicted Pathways (AIPP) generated for the COMET project, which includes pathways that are present widely throughout the plant kingdom. The AIPP list contains pathways that are automatically accepted if they are predicted for any plant species database. However, AIPP pathways are not automatically imported into databases if they are not predicted by the Pathologic program. Summary from MetaCyc: General Background L-Fucose is an important monosaccharide found in a diverse array of organisms. It is a carbohydrate component of bacterial lipopolysaccharides, mammalian and plant glycoproteins (such as the human antigenic glycoproteins or glycolipids of erythrocyte membranes) and various plant cell wall polysaccharides. It is found in xyloglucans and rhamnogalacturonans I and II. Fucosylation is performed by fucosyltransferases which require the activated form GDP-L-fucose (GDP-Fuc) as the donor substrate. The formation of UDP-Fuc occurs via two routes: a) a salvage pathway leading to the formation of UDP-Fuc from free L-fucose (this pathway), and b) a de novo synthesis route from GDP-D-mannose (GDP-L-fucose biosynthesis I (from GDP-D-mannose)). In plants, biosynthesis of GDP-L-fucose is thought to occur mainly through de novo synthesis. The primary role of the sugar salvage pathways is presumed to be in the recycling of sugars derived from the turnover of macromolecules such as polysaccharides, galactolipids and proteoglycans, which have sugar components. Although the presence of GDP-L-fucose pyrophosphorylase activity in sycamore cell cultures and corn roots has been suggested [PMID 5704313, 646802] no enzyme of this pathway have yet been described in plants.
